SLC1A1 (Homo sapiens): relations recorded in Recon X
Pathway Commons derived these pairs by rule from the database's reactions. Any PMIDs belong to those reactions, and may not test the pair.

SLC1A1 catalyses a step that follows the step catalysed by ATP1A1 [PMID 2430951, 2477373, 2559024, 2838329, 7521911, 7791878 and 22 more]; ATP1A2 [PMID 2430951, 2477373, 2559024, 2838329, 7521911, 7791878 and 22 more]; ATP1A3 [PMID 2430951, 2477373, 2559024, 2838329, 7521911, 7791878 and 22 more]; ATP1A4 [PMID 2430951, 2477373, 2559024, 2838329, 7521911, 7791878 and 22 more]; ATP1B1 [PMID 2430951, 2477373, 2559024, 2838329, 7521911, 7791878 and 22 more]; ATP1B2 [PMID 2430951, 2477373, 2559024, 2838329, 7521911, 7791878 and 22 more]; ATP1B3 [PMID 2430951, 2477373, 2559024, 2838329, 7521911, 7791878 and 22 more]; ATP1B4 [PMID 8833915, 9159180, 10456317, 14530974]; ATP4A [PMID 1656976, 2160952, 7521911, 7791878, 7859077, 7900835 and 9 more]; ATP4B [PMID 1656976, 2160952, 7521911, 7791878, 7859077, 7900835 and 9 more]; CFAP410 [PMID 1968061, 14530974]; GGH [PMID 2867095, 9614206, 11375437, 14530974]; MARK1 [PMID 1968061, 14530974]; PFKL [PMID 1968061, 14530974]; PFKM [PMID 1968061, 14530974]; PFKP [PMID 1968061, 14530974]; SLC12A1 [PMID 7521911, 7629105, 7791878, 7859077, 8640224, 9108121 and 10 more]; SLC12A4 [PMID 8663127, 10187864, 10347194, 10600773, 12657561, 12739168 and 2 more]; SLC12A5 [PMID 8663127, 10187864, 10347194, 10600773, 12657561, 12739168 and 2 more]; SLC12A6 [PMID 8663127, 10187864, 10347194, 10600773, 12657561, 12739168 and 2 more]; SLC12A7 [PMID 8663127, 10187864, 10347194, 10600773, 12657561, 12739168 and 2 more]; SLC13A1 [PMID 10811962, 11161786, 14530974]; SLC13A2 [PMID 8946005, 8967342, 12177002, 12445824, 14530974]; SLC13A3 [PMID 10099705, 10794676, 14530974]; SLC13A4 [PMID 10535998, 14530974, 15607730].
SLC1A1 catalyses a step that follows the step catalysed by SLC13A5 [PMID 8946005, 8967342, 12177002, 12445824, 14530974]; SLC17A1 [PMID 8815811, 12750889, 12759754, 12811560, 14530974]; SLC17A2 [PMID 8815811, 12750889, 12759754, 12811560, 14530974]; SLC17A3 [PMID 8815811, 12750889, 12759754, 12811560, 14530974]; SLC17A4 [PMID 8815811, 12750889, 12759754, 12811560, 14530974]; SLC17A6 [PMID 11432869, 12811560, 14530974, 15383652]; SLC17A7 [PMID 11242046, 11432869, 12519779, 12811560, 14530974, 15383652 and 5 more]; SLC17A8 [PMID 11432869, 12811560, 14530974, 15383652]; SLC20A1 [PMID 8815811, 12750889, 12759754, 12811560, 14530974]; SLC23A1 [PMID 10471399, 10556483, 10556521, 10631088, 14530974, 15705056]; SLC24A2 [PMID 7914198, 9478004, 10484410, 10662833, 11294880, 12379639 and 2 more]; SLC24A3 [PMID 7914198, 9478004, 10484410, 10662833, 11294880, 12379639 and 2 more]; SLC27A2 [PMID 10479480, 12856180, 14530974, 15522816]; SLC27A3 [PMID 9878842, 12856180, 14530974, 15522816]; SLC27A4 [PMID 9878842, 12856180, 14530974, 15522816]; SLC27A5 [PMID 10479480, 12856180, 14530974, 15522816]; SLC34A2 [PMID 8815811, 12750889, 12759754, 12811560, 14530974]; SLC34A3 [PMID 8815811, 12750889, 12759754, 12811560, 14530974]; SLC38A3 [PMID 10823827, 12845534, 14530974, 18195088]; SLC38A5 [PMID 10823827, 12845534, 14530974, 18195088]; SLC3A2 [PMID 7358676, 7914198, 11242046, 11417227, 14530974, 14770310 and 3 more]; SLC4A10 [PMID 14530974, 14722772]; SLC4A7 [PMID 7521911, 7791878, 7859077, 9108121, 9235899, 9651366 and 17 more]; SLC4A8 [PMID 14530974, 14722772]; SLC5A1 [PMID 1372904, 2490366, 7537337, 7789985, 8063771, 8559252 and 9 more].
SLC1A1 catalyses a step that follows the step catalysed by SLC5A10 [PMID 1372904, 1415574, 7537337, 7789985, 8282810, 11133510 and 4 more]; SLC5A11 [PMID 1372904, 7537337, 7789985, 12039040, 12133831, 12748858 and 2 more]; SLC5A12 [PMID 1372904, 1415574, 7537337, 7789985, 8282810, 11133510 and 4 more]; SLC5A2 [PMID 1372904, 1415574, 7537337, 7789985, 8282810, 11133510 and 4 more]; SLC5A3 [PMID 1372904, 1415574, 2490366, 7537337, 7789985, 8063771 and 15 more]; SLC5A5 [PMID 1372904, 2490366, 7537337, 7789985, 8063771, 8559252 and 9 more]; SLC5A7 [PMID 11027560, 11068039, 12675135, 14530974]; SLC5A9 [PMID 1372904, 1415574, 7537337, 7789985, 8282810, 11133510 and 5 more]; SLC6A1 [PMID 12719981, 14530974]; SLC6A11 [PMID 12719981, 14530974]; SLC6A12 [PMID 12719981, 14530974]; SLC6A13 [PMID 12719981, 14530974]; SLC6A2 [PMID 12719981, 14530974]; SLC6A3 [PMID 12719981, 14530974]; SLC6A4 [PMID 12719981, 14530974]; SLC6A5 [PMID 12719981, 14530974]; SLC6A6 [PMID 12719981, 14530974]; SLC6A7 [PMID 12719981, 14530974]; SLC6A8 [PMID 12719981, 14530974]; SLC7A11 [PMID 7358676, 7914198, 11242046, 11417227, 14530974, 14770310 and 3 more]; SLC8A2 [PMID 2484986, 7914198, 12406570, 14530974]; SLC9A1 [PMID 2536298, 2581505, 7631746, 7759094, 8199403, 8595899 and 4 more]; SLC9A2 [PMID 2536298, 2581505, 7631746, 7759094, 8199403, 8595899 and 4 more]; SLC9A3 [PMID 2536298, 2581505, 7631746, 7759094, 8199403, 8595899 and 4 more]; SLC9A4 [PMID 2536298, 2581505, 7631746, 7759094, 8199403, 8595899 and 4 more].
SLC1A1 catalyses a step that follows the step catalysed by SLC9A7 [PMID 11279194, 14530974, 15522866]; SLC9A8 [PMID 11279194, 14530974, 15522866].
SLC1A1 catalyses a step that precedes the step catalysed by ADSS2 [PMID 1592113, 2004783, 14530974]; ASNS [PMID 2564390, 2886907, 14530974]; ATP1A1 [PMID 2430951, 2477373, 2559024, 2838329, 7521911, 7791878 and 19 more]; ATP1A2 [PMID 2430951, 2477373, 2559024, 2838329, 7521911, 7791878 and 19 more]; ATP1A3 [PMID 2430951, 2477373, 2559024, 2838329, 7521911, 7791878 and 19 more]; ATP1A4 [PMID 2430951, 2477373, 2559024, 2838329, 7521911, 7791878 and 19 more]; ATP1B1 [PMID 2430951, 2477373, 2559024, 2838329, 7521911, 7791878 and 19 more]; ATP1B2 [PMID 2430951, 2477373, 2559024, 2838329, 7521911, 7791878 and 19 more]; ATP1B3 [PMID 2430951, 2477373, 2559024, 2838329, 7521911, 7791878 and 19 more]; ATP1B4 [PMID 8833915, 9159180, 10456317, 14530974]; ATP4A [PMID 1656976, 2160952, 7521911, 7791878, 7859077, 7900835 and 6 more]; ATP4B [PMID 1656976, 2160952, 7521911, 7791878, 7859077, 7900835 and 6 more]; BCAT1 [PMID 6933702, 9165094, 14530974]; CAD [PMID 19472, 2565865, 8619816, 14530974]; FPGS [PMID 1409616, 7914198, 8662720, 10777604, 11242046, 14530974 and 2 more]; GAD1 [PMID 1924293, 7914198, 8088791, 10673368, 11242046, 14530974 and 5 more]; GAD2 [PMID 1924293, 7914198, 8088791, 10673368, 11242046, 14530974 and 5 more]; GCLC [PMID 7826375, 7914198, 9675072, 10515893, 10733484, 11242046 and 5 more]; GCLM [PMID 7826375, 7914198, 9675072, 10515893, 10733484, 11242046 and 5 more]; GLUL [PMID 7914198, 8551033, 9359847, 11242046, 14530974, 16116111 and 4 more]; GOT1 [PMID 2225456, 3346220, 6930651, 7113743, 7460273, 7914198 and 3 more]; GPT [PMID 1931970, 7914198, 9119391, 11242046, 11863375, 14530974 and 2 more]; GPT2 [PMID 7914198, 11863375, 14530974]; HIBCH [PMID 1968061, 14530974]; KYAT1 [PMID 8908429, 10559215, 10756023, 14530974].
SLC1A1 catalyses a step that precedes the step catalysed by LGSN [PMID 14530974]; NME1 [PMID 1968061, 3511062, 14530974]; NME1-NME2 [PMID 1968061, 3511062, 14530974]; NME2 [PMID 1968061, 3511062, 14530974]; NME3 [PMID 1968061, 3511062, 14530974]; NME4 [PMID 1968061, 3511062, 14530974]; NME5 [PMID 1968061, 3511062, 14530974]; NME6 [PMID 1968061, 3511062, 14530974]; NME7 [PMID 1968061, 3511062, 14530974]; PAICS [PMID 2253271, 14530974]; PKLR [PMID 1968061, 3511062, 14530974]; PKM [PMID 1968061, 3511062, 14530974]; PSAT1 [PMID 7914198, 11242046, 12633500, 14530974, 16116111, 24578174]; SLC12A1 [PMID 7521911, 7629105, 7791878, 7859077, 8640224, 9108121 and 9 more]; SLC12A4 [PMID 8663127, 10187864, 10347194, 10600773, 12657561, 12739168 and 2 more]; SLC12A5 [PMID 8663127, 10187864, 10347194, 10600773, 12657561, 12739168 and 2 more]; SLC12A6 [PMID 8663127, 10187864, 10347194, 10600773, 12657561, 12739168 and 2 more]; SLC12A7 [PMID 8663127, 10187864, 10347194, 10600773, 12657561, 12739168 and 2 more]; SLC13A1 [PMID 10811962, 11161786, 14530974]; SLC13A2 [PMID 8946005, 8967342, 12177002, 12445824, 14530974]; SLC13A3 [PMID 10099705, 10794676, 14530974]; SLC13A4 [PMID 10535998, 14530974, 15607730]; SLC13A5 [PMID 8946005, 8967342, 12177002, 12445824, 14530974]; SLC17A1 [PMID 8815811, 12750889, 12759754, 12811560, 14530974]; SLC17A2 [PMID 8815811, 12750889, 12759754, 12811560, 14530974].
SLC1A1 catalyses a step that precedes the step catalysed by SLC17A3 [PMID 7521911, 7791878, 7859077, 8815811, 9108121, 11242046 and 7 more]; SLC17A4 [PMID 8815811, 12750889, 12759754, 12811560, 14530974]; SLC17A6 [PMID 7914198, 8632143, 11242046, 11432869, 11698620, 12151341 and 5 more]; SLC17A7 [PMID 7914198, 8632143, 11001057, 11242046, 11432869, 11698620 and 7 more]; SLC17A8 [PMID 7914198, 8632143, 11242046, 11432869, 11698620, 12151341 and 6 more]; SLC20A1 [PMID 8815811, 12750889, 12759754, 12811560, 14530974]; SLC23A1 [PMID 10471399, 10556483, 10556521, 10631088, 14530974, 15705056]; SLC24A2 [PMID 7914198, 9478004, 10484410, 10662833, 11294880, 12379639 and 2 more]; SLC24A3 [PMID 7914198, 9478004, 10484410, 10662833, 11294880, 12379639 and 2 more]; SLC25A12 [PMID 10369257, 10642534, 11242046, 11566871, 12602510, 14530974 and 7 more]; SLC25A13 [PMID 10369257, 10642534, 11242046, 11566871, 12602510, 14530974 and 7 more]; SLC25A18 [PMID 11242046, 11897791, 14530974, 14598172, 15592994, 16116111 and 2 more]; SLC25A22 [PMID 11242046, 11897791, 14530974, 14598172, 15592994, 16116111 and 2 more]; SLC27A2 [PMID 10479480, 12856180, 14530974, 15522816]; SLC27A3 [PMID 9878842, 12856180, 14530974, 15522816]; SLC27A4 [PMID 9878842, 12856180, 14530974, 15522816]; SLC27A5 [PMID 10479480, 12856180, 14530974, 15522816]; SLC34A2 [PMID 8815811, 12750889, 12759754, 12811560, 14530974]; SLC34A3 [PMID 8815811, 12750889, 12759754, 12811560, 14530974]; SLC38A3 [PMID 10823827, 12845534, 14530974, 18195088]; SLC38A5 [PMID 10823827, 12845534, 14530974, 18195088]; SLC3A2 [PMID 7358676, 7914198, 11242046, 11417227, 14530974, 14770310 and 3 more]; SLC4A10 [PMID 14530974, 14722772]; SLC4A7 [PMID 7521911, 7791878, 7859077, 9108121, 9235899, 9651366 and 14 more]; SLC4A8 [PMID 14530974, 14722772].
SLC1A1 catalyses a step that precedes the step catalysed by SLC5A1 [PMID 1372904, 2490366, 7537337, 7789985, 8063771, 8559252 and 9 more]; SLC5A10 [PMID 1372904, 1415574, 7537337, 7789985, 8282810, 11133510 and 4 more]; SLC5A11 [PMID 1372904, 7537337, 7789985, 12039040, 12133831, 12748858 and 2 more]; SLC5A12 [PMID 1372904, 1415574, 7537337, 7789985, 8282810, 11133510 and 4 more]; SLC5A2 [PMID 1372904, 1415574, 7537337, 7789985, 8282810, 11133510 and 4 more]; SLC5A3 [PMID 1372904, 1415574, 2490366, 7537337, 7789985, 8063771 and 15 more]; SLC5A5 [PMID 1372904, 2490366, 7537337, 7789985, 8063771, 8559252 and 9 more]; SLC5A7 [PMID 11027560, 11068039, 12675135, 14530974]; SLC5A9 [PMID 1372904, 1415574, 7537337, 7789985, 8282810, 11133510 and 5 more]; SLC6A1 [PMID 12719981, 14530974]; SLC6A11 [PMID 12719981, 14530974]; SLC6A12 [PMID 12719981, 14530974]; SLC6A13 [PMID 12719981, 14530974]; SLC6A2 [PMID 12719981, 14530974]; SLC6A3 [PMID 12719981, 14530974]; SLC6A4 [PMID 12719981, 14530974]; SLC6A5 [PMID 12719981, 14530974]; SLC6A6 [PMID 8010975, 12719981, 14530974]; SLC6A7 [PMID 12719981, 14530974]; SLC6A8 [PMID 12719981, 14530974]; SLC7A11 [PMID 7358676, 7914198, 11242046, 11417227, 14530974, 14770310 and 3 more]; SLC8A2 [PMID 2484986, 7914198, 12406570, 14530974]; SLC9A1 [PMID 2536298, 2581505, 7631746, 7759094, 8199403, 8595899 and 4 more]; SLC9A2 [PMID 2536298, 2581505, 7631746, 7759094, 8199403, 8595899 and 4 more]; SLC9A3 [PMID 2536298, 2581505, 7631746, 7759094, 8199403, 8595899 and 4 more].
SLC1A1 catalyses a step that precedes the step catalysed by SLC9A4 [PMID 2536298, 2581505, 7631746, 7759094, 8199403, 8595899 and 4 more]; SLC9A7 [PMID 7521911, 7791878, 7859077, 9108121, 11242046, 11279194 and 5 more]; SLC9A8 [PMID 7521911, 7791878, 7859077, 9108121, 11242046, 11279194 and 4 more].
SLC1A1 controls transport of the chemical D-aspartate(1-) [PMID 14530974]; L-aspartate(1-) [PMID 7521911, 7791878, 7859077, 9108121, 14530974, 16116111]; L-glutamate(1-) [PMID 7521911, 7791878, 7859077, 7914198, 9108121, 11242046 and 3 more]; Sodium [PMID 14530974]; potassium(1+) [PMID 7521911, 7791878, 7859077, 9108121, 11242046, 14530974 and 2 more].